Isopentenyl diphosphate biosynthesis via DXP pathway in Lachnospira eligens (strain ATCC 27750 / DSM 3376 / VPI C15-48 / C15-B4) (Eubacterium eligens)

Class: Isoprenoid biosynthesis

Sub-pathway: isopentenyl diphosphate from 1-deoxy-D-xylulose 5-phosphate
Step 1 of 6: 1-deoxy-D-xylulose 5-phosphate reductoisomerase, gene dxr (EUBELI_00852), UniProt C4Z5K1, EC 1.1.1.267
  1-deoxy-D-xylulose 5-phosphate + NADPH + H(+) => 2-C-methyl-D-erythritol 4-phosphate + NADP(+) [RHEA:13717]
  Cofactors: Mg(2+), Mn(2+)
  Evidence for the pathway: by sequence model
Step 2 of 6: 2-C-methyl-D-erythritol 4-phosphate cytidylyltransferase, gene ispD (EUBELI_00381), UniProt C4Z312, EC 2.7.7.60
  2-C-methyl-D-erythritol 4-phosphate + CTP + H(+) = 4-CDP-2-C-methyl-D-erythritol + diphosphate [RHEA:13429]
  Evidence for the pathway: by sequence model
Step 3 of 6: 4-diphosphocytidyl-2-C-methyl-D-erythritol kinase, gene ispE (EUBELI_00159), UniProt C4Z205, EC 2.7.1.148
  4-CDP-2-C-methyl-D-erythritol + ATP = 4-CDP-2-C-methyl-D-erythritol 2-phosphate + ADP + H(+) [RHEA:18437]
  Function: Catalyzes the phosphorylation of the position 2 hydroxy group of 4-diphosphocytidyl-2C-methyl-D-erythritol.
  Evidence for the pathway: by sequence model
Step 4 of 6: 2-C-methyl-D-erythritol 2,4-cyclodiphosphate synthase, gene ispF (EUBELI_00488), UniProt C4Z3N3, EC 4.6.1.12
  4-CDP-2-C-methyl-D-erythritol 2-phosphate = 2-C-methyl-D-erythritol 2,4-cyclic diphosphate + CMP [RHEA:23864]
  Cofactors: a divalent metal cation
  Evidence for the pathway: by sequence model
